A biochemical reaction

Equation
2-O-(alpha-D-Glucopyranosyl)glycerol + Orthophosphate <=> D-Glucose 1-phosphate + Glycerol

Compounds
* Orthophosphate (C00009, H3PO4)
* D-Glucose 1-phosphate (C00103, C6H13O9P)
* Glycerol (C00116, C3H8O3)
* 2-O-(alpha-D-Glucopyranosyl)glycerol (C11546, C9H18O8)

Substrate-product pairs
* Glycerol / 2-O-(alpha-D-Glucopyranosyl)glycerol (RC00397)

The reaction described above: 2-O-alpha-D-glucopyranosyl-glycerol:phosphate alpha-D-glucosyltransferase (configuration-retaining)
KEGG reaction R12243

Enzymes
* glucosylglycerol phosphorylase (configuration-retaining) (EC 2.4.1.359)

Orthologs
* glucosylglycerol phosphorylase (configuration-retaining) (K23079)
